MYBPC1 (Homo sapiens): relations recorded in Comparative Toxicogenomics Database
Gene-to-gene relations here were derived automatically, often by joining two papers through a shared chemical. They need not mean that one gene acts on the other.

MYBPC1 has its state changed by SLC10A1 [PMID 27129696, 32209977].
MYBPC1 is affected by 17beta-hydroxy-5alpha-androstan-3-one [PMID 29581250]; Arsenic [PMID 25304211]; S-(1,2-dichlorovinyl)-L-cysteine [PMID 35811015]; benzo[a]pyrene [PMID 27901495]; bisphenol A [PMID 31601247]; bisphenol F [PMID 31601247]; calcitriol [PMID 21592394]; fluorescein 5-isothiocyanate; fulvestrant [PMID 31601247]; lipopolysaccharide [PMID 35811015]; nickel atom [PMID 24768652, 25583101]; propanal [PMID 26079696]; testosterone [PMID 21592394]; valproic acid [PMID 23179753, 24896083, 25979313].